Candidate Homo sapiens genes, from OCR of the figure and alias matching: WNT3, WNT11, DACT2, FZD1, FZD5, SFRP2, SFRP4, LRP1, LRP6, CSNK1A1, TGFB1, SRC, CTNNB1, APC, APC2, TP53, RARA, TCF3, TCF12, TCF20, TCF23, TCF3P1, TCF7L2, CCND1, MMP7, CD44
Candidate Mus musculus genes, from OCR of the figure and alias matching: Wnt3, Wnt11, Dact2, Fzd1, Fzd5, Sfrp2, Sfrp4, Lrp1, Lrp6, Csnk1a1, Par1, Tgfb1, Src, Ctnnb1, Apc, Apc2, Rara, Tcf3, Tcf12, Tcf20, Tcf23, Tcf7l2, Ccnd1, Mmp7, Cd44, Ng, wn

Caption: Regulation of scWATWnt/β-Catenin signalling and differential expression of pathway genes in individuals living with obesity at week-0.
Paper: Dysregulation of Subcutaneous White Adipose Tissue Inflammatory Environment Modelling in Non-Insulin Resistant Obesity and Responses to Omega-3 Fatty Acids – A Double Blind, Randomised Clinical Trial. Helena L. Fisk, et al. Front Immunol. 2022;13:922654. PMC9358040, F4
Pathway figure: Dysregulation of Subcutaneous White Adipose Tissue Inflammatory Environment Modelling in Non-Insulin Resistant Obesity and Responses to Omega-3 Fatty Acids – A Double Blind, Randomised Clinical Trial
